Hydroxypyruvaldehyde phosphate (cpd17158) in ModelSEED biochemistry

formula C3H3O6P, charge -2; SMILES O=CC(=O)COP(=O)([O-])[O-]; InChIKey NZAAQWRNVFEKME-UHFFFAOYSA-L

Synonyms: 2,3-Dioxopropyl phosphate; 2,3-dioxopropyl dihydrogen phosphate; 2,3-dioxopropyl phosphate; 2-oxo-3-(phosphonatooxy)propanal

KEGG C16849; MetaCyc CPD-10793; ChEBI 58860

Formed in:
- L-Aspartate4-semialdehyde + 6-deoxy-5-ketofructose 1-phosphate <=> Hydroxypyruvaldehyde phosphate + 2-Amino-3,7-dideoxy-D-threo-hept-6-ulosonic acid (rxn15748, EC 2.2.1.-, 2.2.1.10)
Consumed in:
- H2O + NAD + Hydroxypyruvaldehyde phosphate <=> NADH + 2 H+ + 3-Phosphonooxypyruvate (rxn47679)